Organism: Homo sapiens
Source: UniProt tissue, tissue

Members (9):
ABCC10, ABCC3, ABCC6, SLC22A1, SLC22A2, SLC22A3, SLC22A5, SLC28A2, SLC47A1

Category: Peritubular myoid cells